Cholangiocytes
Organism: Homo sapiens
Source: Vesiclepedia, tissue

Members (16):
ACTB, ACTBL2, ALB, ANXA2, ATAD3B, CLTC, EEF1A1, FN1, HSP90AB1, HSPA6, HSPA8, LRRK2, PDCD6IP, RRBP1, TSG101, VCP